Pathway figure: Multifaceted Role of STAT3 in NK-Cell Tumor Surveillance
Paper: The Multifaceted Role of STAT3 in NK-Cell Tumor Surveillance. Agnieszka Witalisz-Siepracka, et al. Front Immunol. 2022;13:947568. PMC9294167, F1
Text mining of the figure suggests these Homo sapiens genes: STAT3, SOCS3, JAK1, TYK2, JAK2

Caption: The JAK-STAT3 signaling pathway. Signal transducer and activator of transcription 3 (STAT3) is activated upon binding of diverse cytokines, hormones, or growth factors to their cognate receptors. Ligand-bound receptors undergo conformational changes leading to the activation of the Janus kinases (JAK). Activated JAKs trans- and/or auto- phosphorylate each other and the cytoplasmic domain of the receptor, enabling STAT3 to bind via its SRC homology 2 (SH2) domain. JAK-mediated phosphorylation of a conserved C-terminal tyrosine residue of STAT3 induces dimerization of phosphorylated STAT3 and the subsequent translocation to the nucleus to regulate gene transcription. STAT3 induces transcription of suppressor of cytokine signaling 3 (SOCS3), which can act as a negative regulator by interacting competitively with the receptor.
